Protoporphyrin-IX biosynthesis in Rhizobium rhizogenes (strain K84 / ATCC BAA-868) (Agrobacterium radiobacter)

Class: Porphyrin-containing compound metabolism

Sub-pathway: protoporphyrinogen-IX from coproporphyrinogen-III (O2 route)
Step 1 of 1: Oxygen-dependent coproporphyrinogen-III oxidase, gene hemF (Arad_3212), UniProt B9J7B2, EC 1.3.3.3
  coproporphyrinogen III + O2 + 2 H(+) = protoporphyrinogen IX + 2 CO2 + 2 H2O [RHEA:18257]
  Cofactors: a divalent metal cation
  Location: Cytoplasm
  Function: Involved in the heme biosynthesis. Catalyzes the aerobic oxidative decarboxylation of propionate groups of rings A and B of coproporphyrinogen-III to yield the vinyl groups in protoporphyrinogen-IX.
  Evidence for the pathway: by sequence model
